Organism: Homo sapiens

Regulation collected from pathway and interaction resources:
- ATM (Serine-protein kinase ATM) acts on [this gene product] [SPIKE; PMID 17525332, 20068231]
- CDK1 (Cyclin-dependent kinase 1) acts on [this gene product] [HPRD, PhosphoSite, iPTMnet, phosphoELM; PMID 25114211]
- PRKDC (DNA-dependent protein kinase catalytic subunit) acts on [this gene product] [SPIKE; PMID 20068231]
- AR (Androgen receptor) regulates transcription of [this gene product] [HTRIdb; PMID 20610535]
- FOXP3 (Forkhead box protein P3) regulates transcription of [this gene product] [HTRIdb; PMID 20554955]
- Small molecules without a cited paper, each acts on [this gene product]: 460612, 60750, 6918992, 9935639 [CancerDrugsDB]
- Phosphorylation at Ser285 by CDK1 [HPRD, PhosphoSite, phosphoELM]
- Binding partners, no direction known: NFKBIB [CancerCellMap, HPRD, SPIKE; PMID 14743216, 17145710]; POLR1A [HINT, Lit-BM-17; PMID 15226435, 26496610, 19214185]; POLR1E [HINT, HPRD, Lit-BM-17; PMID 15226435, 34671025, 34887565, 35271311, 36271492]; UBTF [BioGRID, HPRD; PMID 9426281]

Intercellular roles and location: intracellular
NetPath pathways: Thymic stromal lymphopoietin (TSLP)

Target: POLR1G
Identifier: O15446
Protein name: DNA-directed RNA polymerase I subunit RPA34